Pathway figure: Ulmus macrocarpa Hance modulates lipid metabolism in hyperlipidemia via activation of AMPK pathway
Paper: Ulmus macrocarpa Hance modulates lipid metabolism in hyperlipidemia via activation of AMPK pathway. Hye-Ju Han, et al. PLoS One. 2019;14(5):e0217112. PMC6532881, F8

Caption: UME prevented hyperlipidemia by up-regulating the AMPK pathway and regulation of lipid metabolism. SREBP1: sterol regulatory element binding protein-1, ACC: acetyl CoA carboxylase, HMGCR: 3-hydroxy-3-methylglutaryl-CoA reductase, AST: aspartate aminotransferase, ALT: alanine aminotransferase, TC: total cholesterol, TG: triglyceride, LDL: low-density lipoprotein cholesterol, HDL: high-density lipoprotein cholesterol.
